TLRs
Type: protein family
Organism: Homo sapiens
Identifier: SIGNOR-PF20
Members: TLR4, TLR3, TLR5, TLR2, TLR1, TLR10, TLR9, TLR8, TLR7, TLR6

Targets:
1. TLRs (protein family) up-regulates Immune_response (phenotype) (indirect). PMID 20404851
2. TLRs (protein family) up-regulates Interferon_Production (phenotype) (indirect). PMID 20404851
3. TLRs (protein family) increases the expression of NLRP3 (indirect). PMID 28531279
4. TLRs (protein family) up-regulates the activity of MYD88 by binding. PMID 22664090
5. TLRs (protein family) up-regulates the activity of TICAM1 by binding. PMID 22664090
6. TLRs (protein family) up-regulates the activity of TICAM2 by binding. PMID 20404851
7. TLRs (protein family) up-regulates the activity of TIRAP by binding. PMID 20404851
8. TLRs (protein family) up-regulates the activity of TLRs (protein family) by binding. PMID 24352680